FAM133DP (Homo sapiens): relations recorded in Comparative Toxicogenomics Database

FAM133DP is affected by aristolochic acid A [PMID 33212167]; cadmium dichloride [PMID 26472689].